A mathematical model

Component concentrations
  values: Na_ext = 0.1 mM, Na_int = 0 mM, H_ext = 0.0002512 mM, H_int = 0.001 mM, NH4_ext = 1 mM, NH4_int = 0 mM
  d(NH4_ext)/dtime = 39
Component fluxes
  plot = (-1) / (J_NHE3_Na / J_NHE3_Na_Max)

This is Weinstein_1995_NHE3 (CellML model, repository biosimulations/biosimulations-physiome).

Publication: PMID 7658195

Na/H antiporter ion transport kidney proximal tubule renal